Reaction: Low-density lipoprotein L-serine (MNXM19006) + H(+) (MNXM1) + ATP (MNXM3) = ADP (MNXM40333) + Low-density lipoprotein O-phospho-L-serine (MNXM93551)
Mass and charge balanced.
Compounds:
- Low-density lipoprotein L-serine (MNXM19006; keggC:C04128), C4H6N2O3*2, charge 0, SMILES [*]NC(=O)[C@H](CO)NC([*])=O
- H(+) (MNXM1; mnx:PROTON), H, charge 1, SMILES [H+]
- ATP (MNXM3; chebi:30616), C10H12N5O13P3, charge -4, SMILES NC1=NC=NC2=C1N=CN2[C@@H]1O[C@H](COP(=O)([O-])OP(=O)([O-])OP(=O)([O-])[O-])[C@@H](O)[C@H]1O
- ADP (MNXM40333; chebi:456216), C10H12N5O10P2, charge -3, SMILES NC1=NC=NC2=C1N=CN2[C@@H]1O[C@H](COP(=O)([O-])OP(=O)([O-])[O-])[C@@H](O)[C@H]1O
- Low-density lipoprotein O-phospho-L-serine (MNXM93551; keggC:C04565), C4H7N2O6P*2, charge 0, SMILES [*]NC(=O)[C@H](COP(=O)(O)O)NC([*])=O

The same reaction in each source database:
- KEGG: ATP + Low-density lipoprotein L-serine <=> ADP + Low-density lipoprotein O-phospho-L-serine
- ModelSEED: ATP + Low-density lipoprotein L-serine = ADP + H+ + Low-density lipoprotein O-phospho-L-serine

Names: ATP:2,3,2',3'-tetrakis(3-hydroxytetradecanoyl)-D-glucosaminyl-beta-D-1,6-glucosaminyl-beta-phosphate 4-O'-phosphotransferase; ATP:2,3,2',3'-tetrakis(3-hydroxytetradecanoyl)-D-glucosaminyl-beta-; D-1,6-glucosaminyl-beta-phosphate 4-O'-phosphotransferase; R04403; [low-density-lipoprotein receptor] kinase
EC numbers: 2.7.11.29 ([low-density-lipoprotein receptor] kinase)
Source identifiers: KEGG R04403, ModelSEED rxn06681
MetaNetX MNXR108871
